Coenzyme A biosynthesis in Desulforapulum autotrophicum (strain ATCC 43914 / DSM 3382 / VKM B-1955 / HRM2) (Desulfobacterium autotrophicum)

Class: Cofactor biosynthesis

Sub-pathway: CoA from (R)-pantothenate
Step 1 of 5: Type III pantothenate kinase, gene coaX (HRM2_05030), UniProt C0QHQ9, EC 2.7.1.33
  (R)-pantothenate + ATP = (R)-4'-phosphopantothenate + ADP + H(+) [RHEA:16373]
  Cofactors: NH4(+), K(+)
  Location: Cytoplasm
  Function: Catalyzes the phosphorylation of pantothenate (Pan), the first step in CoA biosynthesis.
  Evidence for the pathway: by sequence model
